Type: complex
Organism: Homo sapiens

Curated causal relations that act on it:
ARID1B (AT-rich interactive domain-containing protein 1B) is a component of [this complex].
  Evidence (PMID 20086098; Homo sapiens, HeLa cell): In the present work, we show that BAF250 associates with elongin C (Elo C), cullin 2 (Cul2), and Roc1 to form an E3 ubiquitin ligase. BAF250 forms an E3 ubiquitin ligase with Elo B/C, Cul2, and Roc1 that targets histone H2B. H2B-Ub has been shown to be required for transcriptional activation in vitro

CUL2 (Cullin-2) is a component of [this complex].
  Evidence (PMID 20086098; Homo sapiens, HeLa cell): In the present work, we show that BAF250 associates with elongin C (Elo C), cullin 2 (Cul2), and Roc1 to form an E3 ubiquitin ligase. BAF250 forms an E3 ubiquitin ligase with Elo B/C, Cul2, and Roc1 that targets histone H2B. H2B-Ub has been shown to be required for transcriptional activation in vitro

ELOC (Elongin-C) is a component of [this complex].
  Evidence (PMID 20086098; Homo sapiens, HeLa cell): In the present work, we show that BAF250 associates with elongin C (Elo C), cullin 2 (Cul2), and Roc1 to form an E3 ubiquitin ligase. BAF250 forms an E3 ubiquitin ligase with Elo B/C, Cul2, and Roc1 that targets histone H2B. H2B-Ub has been shown to be required for transcriptional activation in vitro

RBX1 (E3 ubiquitin-protein ligase RBX1) is a component of [this complex].
  Evidence (PMID 20086098; Homo sapiens, HeLa cell): In the present work, we show that BAF250 associates with elongin C (Elo C), cullin 2 (Cul2), and Roc1 to form an E3 ubiquitin ligase. BAF250 forms an E3 ubiquitin ligase with Elo B/C, Cul2, and Roc1 that targets histone H2B. H2B-Ub has been shown to be required for transcriptional activation in vitro

Regulated entity: BAF250b E3 ligase
Identifier: SIGNOR-C522
Members: RBX1, CUL2, ELOC, ARID1B